Organism: Escherichia coli K-12 MG1655
Source: ECMDB

Proteins:
1-acyl-sn-glycerol-3-phosphate acyltransferase (plsC, b3018, P26647); Aldehyde reductase Ahr (ahr, b4269, P27250); Aldehyde reductase YahK (yahK, b0325, P75691); Alpha-galactosidase (melA, b4119, P06720); Diacylglycerol kinase (dgkA, b4042, P0ABN1); Glycerate kinase 1 (glxK, b0514, P77364); Glycerate kinase 2 (garK, b3124, P23524); Glycerol dehydrogenase (gldA, b3945, P0A9S5); Glycerol kinase (glpK, b3926, P0A6F3); Glycerol-3-phosphate acyltransferase (plsB, b4041, P0A7A7); PTS-dependent dihydroxyacetone kinase, ADP-binding subunit dhaL (dhaL, b1199, P76014); PTS-dependent dihydroxyacetone kinase, dihydroxyacetone-binding subunit dhaK (dhaK, b1200, P76015); Phosphoglycerol transferase I (mdoB, b4359, P39401); Probable glycerol-3-phosphate acyltransferase (plsY, b3059, P60782)

Metabolites:
3-Phospho-D-glycerate; ADP; Adenosine triphosphate; Aldehyde; Coenzyme A; Dihydroxyacetone; Dihydroxyacetone phosphate; Glyceric acid; Glycerol; Glycerol 3-phosphate; Hydrogen ion; NAD; NADH; NADP; NADPH; PA(16:0/16:0); PA(16:0/18:1(11Z)); PA(16:0/18:1(9Z)); PA(16:0/18:2(9Z,12Z)); PA(18:0/18:2(9Z,12Z)); PA(18:1(11Z)/18:1(11Z)); PA(18:1(11Z)/18:1(9Z)); PA(18:1(9Z)/18:1(11Z)); PA(18:1(9Z)/18:1(9Z)); PG(16:0/16:0); Propionyl-CoA; Propylene glycol; UDP-Glucose

Reactions of these enzymes among the pathway's metabolites:
1. Glycerol + NAD => Dihydroxyacetone + NADH (PMID 22102590); enzyme: Glycerol dehydrogenase (gldA)
2. Glycerol + Adenosine triphosphate => Hydrogen ion + Adenosine diphosphate + Glycerol 3-phosphate + ADP; enzyme: Glycerol kinase (glpK)

Pathway: Glycerolipid metabolism (ec00561)